Organism: Hamster polyomavirus
Source: Phospho.ELM

Substrates and sites (1):
- P03079: Y298 QETQAERENEYMPMAPQIHLY; Y324 PTHQEEEEPQYEEIPIYLELL; PMID 8578591

Kinase or kinase group: SRC
